Schematic diagram in STZ-induced diabetic nephropathy showing GLP-1/Ex-4 increases detoxification of methylglyoxal (MGO) through the regulation of glyoxalase-1
Attenuation of diabetic kidney injury in DPP4-deficient rats; role of GLP-1 on the suppression of AGE formation by inducing glyoxalase 1. Mithun Kumer Sarker, et al. Aging (Albany NY). 2020 Jan 15;12(1):593-610. PMC6977656, F9

Schematic diagram in STZ-induced diabetic nephropathy showing GLP-1/Ex-4 increases detoxification of methylglyoxal (MGO) through the regulation of glyoxalase-1. Hyperglycemia-induced MGO accumulation under diabetic condition activates the AGEs-RAGE signaling pathway, which results in diabetic nephropathy through upregulation of the expression of inflammatory cytokines and fibrotic factors. In contrast, GLP-1/Ex-4 enhances detoxification of MGO, producing D-lactate through the regulation of glyoxalase-1 expression. GLP-1: Glucagon like peptide-1, Ex-4: Exendin-4, Nrf-2: Nuclear factor-erythroid 2 p45 subunit-related factor-2, AGEs: Advanced glycation end products, RAGE: Receptor AGE.

Automatic matches of the figure's words to Homo sapiens gene names (unchecked): AGER, MOK, NFE2L2, GCG, GLP1R, ZGLP1
